CPOX (coproporphyrinogen oxidase)
Signalling relations curated in SPIKE. Organism: Homo sapiens.

Interacts with: KPNA5 (IP) [PMID 16713569]; KPNA6 (IP) [PMID 16713569]